Mechanism of complement-dependent haemolysis via the lectin pathway: role of the complement regulatory proteins
Mechanism of complement-dependent haemolysis via the lectin pathway: role of the complement regulatory proteins. C Suankratay, et al. Clin Exp Immunol. 1999 Sep;117(3):442-448. PMC1905373, F7

Diagrammatic sketch of complement activation and regulation during haemolysis initiated by mannan-binding lectin (MBL) and the MASP enzymes (designated M1 and M2) via the lectin pathway (solid thick line) after reacting with mannan (M)-coated sheep erythrocytes. The scaffolded lines represent the inhibitory effects of complement regulatory proteins C4bp and factor H on C4b and C3b, respectively. The enhanced binding of both regulatory proteins during MBL-initiated complement activation is indicated by the thin double line, although the mechanism by which this occurs is not yet clear. The classical and alternative pathways are indicated by thin solid and dotted lines, respectively; arrows in the complement pathways indicate enzymatic cleavages.

Automatic matches of the figure's words to Homo sapiens gene names (unchecked): C1S, C2, C3
